Curated chemical-gene interactions, Comparative Toxicogenomics Database
Organism: Rattus norvegicus

The compound analog results in decreased expression of mRNA:
- Il1b (PMID 16374148)

The compound analog results in increased expression of mRNA:
- Tgfb1 (PMID 16374148)

Interactions in context:
- [the compound analog co-treated with Lipopolysaccharides] results in increased expression of IL1A mRNA (PMID 16374148)
- [the compound analog co-treated with Lipopolysaccharides] results in increased expression of IL1B mRNA (PMID 16374148)
- [the compound analog co-treated with Lipopolysaccharides] results in increased expression of IL6 mRNA (PMID 16374148)

Compound: Glycolipids (MeSH D006017)
